A compound

[Properties]
  Formula: C5H8O5
  Exact mass: 148.0372
  Mol weight: 148.11

[Reactions]
  (S)-3-Hydroxybutanoate + 2-Oxoglutarate <=> Acetoacetate + this compound (R03225, EC 1.1.99.24)
  this compound + Acceptor <=> 2-Oxoglutarate + Reduced acceptor (R10575, EC 1.1.99.39)
  this compound + NAD+ <=> 2-Oxoglutarate + NADH + H+ (R11337, EC 1.1.1.399)
  Pyruvate + this compound <=> (R)-Lactate + 2-Oxoglutarate (R11593, EC 1.1.99.40)
  2-Oxoadipate + Oxygen <=> this compound + CO2 (R13011, EC 1.13.11.93)
  this compound <=> 2-Oxoglutarate (R13036, EC 1.1.-.-)

[Pathways]
  Lysine degradation (map00310)
  Metabolic pathways (map01100)
  Microbial metabolism in diverse environments (map01120)

[Modules]
  Lysine degradation, bacteria, L-lysine => D-lysine => succinate (M00960)

Name of this compound: (R)-2-Hydroxyglutarate
KEGG compound C01087
Also called: (R)-Hydroxyglutarate

[Cross-references]
  PubChem: 4322
  PDB-CCD: 2HG[PDBj]
  NIKKAJI: J1.280.876C
